Transport, Inner Membrane in Escherichia coli IAI39 (part 2 of 3)
Subsystem of iECIAI39_1322, a genome-scale metabolic model of Escherichia coli IAI39. It holds 328 reactions and 229 genes.

113. L-fucose transport via proton symport (periplasm) (FUCtpp)
   L-Fucose [periplasm] + H+ [periplasm] ⇌ L-Fucose [cytosol] + H+ [cytosol]
   Genes: fucP [ECIAI39_3223]

114. Sn-glycerol-3-phosphoserine transport via ABC system (periplasm) (G3PSabcpp)
   ATP [cytosol] + Glycerophosphoserine [periplasm] + H2O [cytosol] → ADP [cytosol] + Glycerophosphoserine [cytosol] + H+ [cytosol] + Phosphate [cytosol]
   Genes: ugpA [ECIAI39_3932] and ugpB [ECIAI39_3933] and ugpC [ECIAI39_3930] and ugpE [ECIAI39_3931]

115. Fumarate transport via proton symport (2 H) (periplasm) (FUMt2_2pp)
   Fumarate [periplasm] + 2 H+ [periplasm] → Fumarate [cytosol] + 2 H+ [cytosol]
   Genes: dctA [ECIAI39_4031]

116. Fumarate transport via proton symport (3 H) (periplasm) (FUMt2_3pp)
   Fumarate [periplasm] + 3 H+ [periplasm] → Fumarate [cytosol] + 3 H+ [cytosol]
   Genes: dcuA [ECIAI39_4603] or dcuB [ECIAI39_4547] or dcuC [ECIAI39_0597]

117. Glucose-6-phosphate transport via phosphate antiport (periplasm) (G6Pt6_2pp)
   D-Glucose 6-phosphate [periplasm] + 2 Phosphate [cytosol] → D-Glucose 6-phosphate [cytosol] + 2 Phosphate [periplasm]
   Genes: uhpT [ECIAI39_4266]

118. D-galactonate transport via proton symport (periplasm) (GALCTNt2pp)
   D-Galactonate [periplasm] + H+ [periplasm] → D-Galactonate [cytosol] + H+ [cytosol]
   Genes: dgoT [ECIAI39_4293]

119. D-galactarte transport via proton symport, reversible (periplasm) (GALCTt2rpp)
   D-Galactarate [periplasm] + H+ [periplasm] ⇌ D-Galactarate [cytosol] + H+ [cytosol]
   Genes: gudP [ECIAI39_3211] or garP [ECIAI39_3626]

120. Galactitol transport via PEP:Pyr PTS (periplasm) (GALTptspp)
   Galactitol [periplasm] + Phosphoenolpyruvate [cytosol] → Galactitol 1-phosphate [cytosol] + Pyruvate [cytosol]
   Genes: gatA [ECIAI39_0923] and gatB [ECIAI39_0924] and gatC [ECIAI39_0925] and ptsH [ECIAI39_2561] and ptsI [ECIAI39_2562]

121. D-glucosamine transport via PEP:Pyr PTS (periplasm) (GAMptspp)
   D-Glucosamine [periplasm] + Phosphoenolpyruvate [cytosol] → D-Glucosamine 6-phosphate [cytosol] + Pyruvate [cytosol]
   Genes: manX [ECIAI39_1235] and manY [ECIAI39_1234] and manZ [ECIAI39_1233] and ptsH [ECIAI39_2561] and ptsI [ECIAI39_2562]

122. D-galacturonate transport via proton symport, reversible (periplasm) (GALURt2rpp)
   D-Galacturonate [periplasm] + H+ [periplasm] ⇌ D-Galacturonate [cytosol] + H+ [cytosol]
   Genes: exuT [ECIAI39_3590]

123. D-galactose transport via ABC system (periplasm) (GALabcpp), EC 3.6.3.17
   ATP [cytosol] + D-Galactose [periplasm] + H2O [cytosol] → ADP [cytosol] + D-Galactose [cytosol] + H+ [cytosol] + Phosphate [cytosol]
   Genes: mglA [ECIAI39_2288] and mglB [ECIAI39_2289] and mglC [ECIAI39_2287]

124. D-galactose transport in via proton symport (periplasm) (GALt2pp)
   D-Galactose [periplasm] + H+ [periplasm] → D-Galactose [cytosol] + H+ [cytosol]
   Genes: galP [ECIAI39_3361]

125. D-Glucosamine 6-phosphate transport via phosphate antiport (periplasm) (GAM6Pt6_2pp)
   D-Glucosamine 6-phosphate [periplasm] + 2 Phosphate [cytosol] → D-Glucosamine 6-phosphate [cytosol] + 2 Phosphate [periplasm]
   Genes: uhpT [ECIAI39_4266]

126. D-gluconate transport via proton symport, reversible (periplasm) (GLCNt2rpp)
   D-Gluconate [periplasm] + H+ [periplasm] ⇌ D-Gluconate [cytosol] + H+ [cytosol]
   Genes: gntP [ECIAI39_4794] or gntU [ECIAI39_3918] or gntT [ECIAI39_3896] or idnT [ECIAI39_4738]

127. L-glutamate transport via ABC system (periplasm) (GLUabcpp), EC 3.6.3.21
   ATP [cytosol] + L-Glutamate [periplasm] + H2O [cytosol] → ADP [cytosol] + L-Glutamate [cytosol] + H+ [cytosol] + Phosphate [cytosol]
   Genes: gltI [ECIAI39_0623] and gltJ [ECIAI39_0622] and gltK [ECIAI39_0621] and gltL [ECIAI39_0620]

128. L-glutamate transport via proton symport, reversible (periplasm) (GLUt2rpp)
   L-Glutamate [periplasm] + H+ [periplasm] ⇌ L-Glutamate [cytosol] + H+ [cytosol]
   Genes: gltP [ECIAI39_4499]

129. 4-aminobutyrate/glutamate antiport (periplasm) (GLUABUTt7pp)
   4-Aminobutanoate [cytosol] + L-Glutamate [periplasm] ⇌ 4-Aminobutanoate [periplasm] + L-Glutamate [cytosol]
   Genes: gadC [ECIAI39_1757]

130. 4-aminobutyrate transport in via proton symport (periplasm) (ABUTt2pp)
   4-Aminobutanoate [periplasm] + H+ [periplasm] → 4-Aminobutanoate [cytosol] + H+ [cytosol]
   Genes: gabP [ECIAI39_2851]

131. D-glucarate transport via proton symport, reversible (periplasm) (GLCRt2rpp)
   D-Glucarate [periplasm] + H+ [periplasm] ⇌ D-Glucarate [cytosol] + H+ [cytosol]
   Genes: garP [ECIAI39_3626] or gudP [ECIAI39_3211]

132. Na+/glutamate symport (periplasm) (GLUt4pp)
   L-Glutamate [periplasm] + Sodium [periplasm] → L-Glutamate [cytosol] + Sodium [cytosol]
   Genes: gltS [ECIAI39_4175]

133. Glyceraldehyde facilitated diffusion (periplasm) (GLYALDtpp)
   D-Glyceraldehyde [periplasm] ⇌ D-Glyceraldehyde [cytosol]
   Genes: glpF [ECIAI39_3069]

134. Glycine betaine transport via ABC system (periplasm) (GLYBabcpp)
   ATP [cytosol] + Glycine betaine [periplasm] + H2O [cytosol] → ADP [cytosol] + Glycine betaine [cytosol] + H+ [cytosol] + Phosphate [cytosol]
   Genes: yehW [ECIAI39_0868] and yehX [ECIAI39_0867] and yehY [ECIAI39_0866] and yehZ [ECIAI39_0865]

135. D-glucuronate transport via proton symport, reversible (periplasm) (GLCURt2rpp)
   D-Glucuronate [periplasm] + H+ [periplasm] ⇌ D-Glucuronate [cytosol] + H+ [cytosol]
   Genes: kdgT [ECIAI39_3086] or exuT [ECIAI39_3590]

136. Glycine betaine transport via proton symport (periplasm) (GLYBt2pp_copy1)
   Glycine betaine [periplasm] + H+ [periplasm] → Glycine betaine [cytosol] + H+ [cytosol]
   Genes: yeaV [ECIAI39_1252] or proP [ECIAI39_4534]

137. D-glucose transport via ABC system (periplasm) (GLCabcpp), EC 3.6.3.17
   ATP [cytosol] + D-Glucose [periplasm] + H2O [cytosol] → ADP [cytosol] + D-Glucose [cytosol] + H+ [cytosol] + Phosphate [cytosol]
   Genes: mglA [ECIAI39_2288] and mglB [ECIAI39_2289] and mglC [ECIAI39_2287]

138. Sn-Glycerol 2-phosphate transport via ABC system (periplasm) (GLYC2Pabcpp)
   ATP [cytosol] + Glycerol 2-phosphate [periplasm] + H2O [cytosol] → ADP [cytosol] + Glycerol 2-phosphate [cytosol] + H+ [cytosol] + Phosphate [cytosol]
   Genes: ugpA [ECIAI39_3932] and ugpB [ECIAI39_3933] and ugpC [ECIAI39_3930] and ugpE [ECIAI39_3931]

139. D-glucose transport via PEP:Pyr PTS (periplasm) (GLCptspp)
   D-Glucose [periplasm] + Phosphoenolpyruvate [cytosol] → D-Glucose 6-phosphate [cytosol] + Pyruvate [cytosol]
   Genes: (crr [ECIAI39_2563] and malX [ECIAI39_1436] and ptsH [ECIAI39_2561] and ptsI [ECIAI39_2562]) or (crr [ECIAI39_2563] and ptsG [ECIAI39_2060] and ptsH [ECIAI39_2561] and ptsI [ECIAI39_2562]) or (manX [ECIAI39_1235] and manY [ECIAI39_1234] and manZ [ECIAI39_1233] and ptsH [ECIAI39_2561] and ptsI [ECIAI39_2562])

140. D-glucose transport in via proton symport (periplasm) (GLCt2pp)
   D-Glucose [periplasm] + H+ [periplasm] → D-Glucose [cytosol] + H+ [cytosol]
   Genes: galP [ECIAI39_3361]

141. Sn-Glycerol 3-phosphate transport via ABC system (periplasm) (GLYC3Pabcpp), EC 3.6.3.20
   ATP [cytosol] + Glycerol 3-phosphate [periplasm] + H2O [cytosol] → ADP [cytosol] + Glycerol 3-phosphate [cytosol] + H+ [cytosol] + Phosphate [cytosol]
   Genes: ugpA [ECIAI39_3932] and ugpB [ECIAI39_3933] and ugpC [ECIAI39_3930] and ugpE [ECIAI39_3931]

142. Glycerol-3-phosphate : phosphate antiporter (periplasm) (GLYC3Pt6pp)
   Glycerol 3-phosphate [periplasm] + Phosphate [cytosol] → Glycerol 3-phosphate [cytosol] + Phosphate [periplasm]
   Genes: glpT [ECIAI39_2383]

143. D-glycerate transport via proton symport, reversible (periplasm) (GLYCAt2rpp)
   (R)-Glycerate [periplasm] + H+ [periplasm] ⇌ (R)-Glycerate [cytosol] + H+ [cytosol]
   Genes: gudP [ECIAI39_3211] or garP [ECIAI39_3626]

144. L-glutamine transport via ABC system (periplasm) (GLNabcpp), EC 3.6.3.21
   ATP [cytosol] + L-Glutamine [periplasm] + H2O [cytosol] → ADP [cytosol] + L-Glutamine [cytosol] + H+ [cytosol] + Phosphate [cytosol]
   Genes: glnH [ECIAI39_0789] and glnP [ECIAI39_0788] and glnQ [ECIAI39_0787]

145. Glycolate transport via proton symport, reversible (periplasm) (GLYCLTt2rpp)
   Glycolate [periplasm] + H+ [periplasm] ⇌ Glycolate [cytosol] + H+ [cytosol]
   Genes: yghK [ECIAI39_3462]

146. Glycolate transport via sodium symport (periplasm) (GLYCLTt4pp)
   Glycolate [periplasm] + Sodium [periplasm] → Glycolate [cytosol] + Sodium [cytosol]
   Genes: actP [ECIAI39_4487]

147. Glycerol transport via channel (periplasm) (GLYCtpp)
   Glycerol [cytosol] ⇌ Glycerol [periplasm]
   Genes: glpF [ECIAI39_3069] (can also be spontaneous)

148. Glycine transport in via proton symport (periplasm) (GLYt2pp_copy1)
   Glycine [periplasm] + H+ [periplasm] → Glycine [cytosol] + H+ [cytosol]
   Genes: cycA [ECIAI39_4678] or yeaV [ECIAI39_1252]

149. Glycine transport in via proton symport (periplasm) (GLYt2pp_copy2)
   Glycine [periplasm] + H+ [periplasm] ⇌ Glycine [cytosol] + H+ [cytosol]

150. Glycine transport in via sodium symport (periplasm) (GLYt4pp)
   Glycine [periplasm] + Sodium [periplasm] → Glycine [cytosol] + Sodium [cytosol]
   Genes: yaaJ [ECIAI39_0006]

151. Guanosine transport in via proton symport (periplasm) (GSNt2pp)
   Guanosine [periplasm] + H+ [periplasm] → Guanosine [cytosol] + H+ [cytosol]
   Genes: nupG [ECIAI39_3388]

152. Hydrogen transport diffusion (periplasm) (H2tpp)
   Hydrogen [periplasm] ⇌ Hydrogen [cytosol]
   Genes: none (spontaneous)

153. 3-hydroxycinnamic acid transport via proton symport, reversible (periplasm) (HCINNMt2rpp)
   3-hydroxycinnamic acid [periplasm] + H+ [periplasm] ⇌ 3-hydroxycinnamic acid [cytosol] + H+ [cytosol]
   Genes: mhpT [ECIAI39_0325]

154. Guanine transport in via proton symport (periplasm) (GUAt2pp)
   Guanine [periplasm] + H+ [periplasm] → Guanine [cytosol] + H+ [cytosol]
   Genes: yicE [ECIAI39_4176]

155. Guanine transport via diffusion (periplasm) (GUAtpp)
   Guanine [periplasm] ⇌ Guanine [cytosol]

156. Hexanoate transport via proton symport, reversible (periplasm) (HEXt2rpp)
   H+ [periplasm] + Hexanoate (n-C6:0) [periplasm] ⇌ H+ [cytosol] + Hexanoate (n-C6:0) [cytosol]
   Genes: atoE [ECIAI39_2361]

157. H2O transport via diffusion (periplasm) (H2Otpp)
   H2O [periplasm] ⇌ H2O [cytosol]
   Genes: aqpZ [ECIAI39_2277] (can also be spontaneous)

158. L-histidine transport via ABC system (periplasm) (HISabcpp), EC 3.6.3.21
   ATP [cytosol] + H2O [cytosol] + L-Histidine [periplasm] → ADP [cytosol] + H+ [cytosol] + L-Histidine [cytosol] + Phosphate [cytosol]
   Genes: hisJ [ECIAI39_2458] and hisM [ECIAI39_2456] and hisP [ECIAI39_2455] and hisQ [ECIAI39_2457]

159. L-histidine reversible transport via proton symport (periplasm) (HISt2rpp)
   H+ [periplasm] + L-Histidine [periplasm] ⇌ H+ [cytosol] + L-Histidine [cytosol]
   Genes: aroP [ECIAI39_0112]

160. H2s transport (periplasm) (H2St1pp)
   Hydrogen sulfide [cytosol] → Hydrogen sulfide [periplasm]
   Genes: none (spontaneous)

161. L-homoserineserine efflux via proton symport (HOMt2pp)
   H+ [periplasm] + L-Homoserine [cytosol] → H+ [cytosol] + L-Homoserine [periplasm]
   Genes: rhtA [ECIAI39_0791] or rhtB [ECIAI39_3185]

162. Hypoxanthine transport (periplasm) (HYXNtpp)
   Hypoxanthine [periplasm] ⇌ Hypoxanthine [cytosol]

163. 3-(3-hydroxyphenyl)propionate transport via proton symport, reversible (periplasm) (HPPPNt2rpp)
   3-(3-hydroxy-phenyl)propionate [periplasm] + H+ [periplasm] ⇌ 3-(3-hydroxy-phenyl)propionate [cytosol] + H+ [cytosol]
   Genes: mhpT [ECIAI39_0325]

164. Isethionate transport via ABC system (periplasm) (ISETACabcpp)
   ATP [cytosol] + H2O [cytosol] + Isethionic acid [periplasm] → ADP [cytosol] + H+ [cytosol] + Isethionic acid [cytosol] + Phosphate [cytosol]
   Genes: ssuA [ECIAI39_2211] and ssuB [ECIAI39_2214] and ssuC [ECIAI39_2213]

165. KDO(2)-lipid IV A transport via ABC system (periplasm) (K2L4Aabcpp)
   ATP [cytosol] + H2O [cytosol] + KDO(2)-lipid IV(A) [cytosol] → ADP [cytosol] + H+ [cytosol] + KDO(2)-lipid IV(A) [periplasm] + Phosphate [cytosol]
   Genes: msbA [ECIAI39_2233]

166. L-idonate transport via proton symport, reversible (periplasm) (IDONt2rpp), EC 3.6.3
   H+ [periplasm] + L-Idonate [periplasm] ⇌ H+ [cytosol] + L-Idonate [cytosol]
   Genes: idnT [ECIAI39_4738]

167. L-isoleucine transport via ABC system (periplasm) (ILEabcpp)
   ATP [cytosol] + H2O [cytosol] + L-Isoleucine [periplasm] → ADP [cytosol] + H+ [cytosol] + L-Isoleucine [cytosol] + Phosphate [cytosol]
   Genes: livF [ECIAI39_3935] and livG [ECIAI39_3936] and livH [ECIAI39_3938] and livJ [ECIAI39_3941] and livM [ECIAI39_3937]

168. L-isoleucine reversible transport via proton symport (periplasm) (ILEt2rpp)
   H+ [periplasm] + L-Isoleucine [periplasm] ⇌ H+ [cytosol] + L-Isoleucine [cytosol]
   Genes: brnQ [ECIAI39_0281]

169. Indole transport via proton symport, reversible (periplasm) (INDOLEt2rpp)
   H+ [periplasm] + Indole [periplasm] ⇌ H+ [cytosol] + Indole [cytosol]
   Genes: mtr [ECIAI39_3658]

170. Na+/myo-inositol symporter (periplasm) (INOSTt4pp)
   Myo-Inositol [periplasm] + Sodium [periplasm] → Myo-Inositol [cytosol] + Sodium [cytosol]
   Genes: yidK [ECIAI39_4282]

171. L-lactate reversible transport via proton symport (periplasm) (L_LACt2rpp)
   H+ [periplasm] + L-Lactate [periplasm] ⇌ H+ [cytosol] + L-Lactate [cytosol]
   Genes: yghK [ECIAI39_3462]

172. Inosine transport in via proton symport (periplasm) (INSt2pp_copy1)
   H+ [periplasm] + Inosine [periplasm] → H+ [cytosol] + Inosine [cytosol]
   Genes: nupG [ECIAI39_3388]

173. Inosine transport in via proton symport (periplasm) (INSt2pp_copy2)
   H+ [periplasm] + Inosine [periplasm] ⇌ H+ [cytosol] + Inosine [cytosol]
   Genes: xapB [ECIAI39_2548]

174. L-alanyl-D-glutamate transport in via proton symport (periplasm) (LALADGLUtpp)
   L-alanine-D-glutamate [periplasm] + H+ [periplasm] → L-alanine-D-glutamate [cytosol] + H+ [cytosol]
   Genes: ydgR [ECIAI39_1421] or yhiP [ECIAI39_3986] or yjdL [ECIAI39_4558] or ybgH [ECIAI39_0661]

175. L-alanyl-L-glutamate transport in via proton symport (periplasm) (LALALGLUtpp)
   L-alanine-L-glutamate [periplasm] + H+ [periplasm] → L-alanine-L-glutamate [cytosol] + H+ [cytosol]
   Genes: ydgR [ECIAI39_1421] or yhiP [ECIAI39_3986] or yjdL [ECIAI39_4558] or ybgH [ECIAI39_0661]

176. L-leucine transport via ABC system (periplasm) (LEUabcpp)
   ATP [cytosol] + H2O [cytosol] + L-Leucine [periplasm] → ADP [cytosol] + H+ [cytosol] + L-Leucine [cytosol] + Phosphate [cytosol]
   Genes: (livF [ECIAI39_3935] and livG [ECIAI39_3936] and livH [ECIAI39_3938] and livJ [ECIAI39_3941] and livM [ECIAI39_3937]) or (livF [ECIAI39_3935] and livG [ECIAI39_3936] and livH [ECIAI39_3938] and livK [ECIAI39_3939] and livM [ECIAI39_3937])

177. L-leucine reversible transport via proton symport (periplasm) (LEUt2rpp)
   H+ [periplasm] + L-Leucine [periplasm] ⇌ H+ [cytosol] + L-Leucine [cytosol]
   Genes: brnQ [ECIAI39_0281]

178. Lipoate transport via proton symport (periplasm) (LIPOt2pp)
   H+ [periplasm] + Lipoate [periplasm] → H+ [cytosol] + Lipoate [cytosol]

179. D-Malate transport via proton symport (2 H) (periplasm) (MALDt2_2pp)
   2 H+ [periplasm] + D-Malate [periplasm] → 2 H+ [cytosol] + D-Malate [cytosol]
   Genes: dctA [ECIAI39_4031]

180. Maltohexaose transport via ABC system (periplasm) (MALTHXabcpp)
   ATP [cytosol] + H2O [cytosol] + Maltohexaose [periplasm] → ADP [cytosol] + H+ [cytosol] + Maltohexaose [cytosol] + Phosphate [cytosol]
   Genes: malE [ECIAI39_4455] and malF [ECIAI39_4454] and malG [ECIAI39_4453] and malK [ECIAI39_4456]

181. Maltopentaose transport via ABC system (periplasm) (MALTPTabcpp)
   ATP [cytosol] + H2O [cytosol] + Maltopentaose [periplasm] → ADP [cytosol] + H+ [cytosol] + Maltopentaose [cytosol] + Phosphate [cytosol]
   Genes: malE [ECIAI39_4455] and malF [ECIAI39_4454] and malG [ECIAI39_4453] and malK [ECIAI39_4456]

182. Maltotriose transport via ABC system (periplasm) (MALTTRabcpp), EC 3.6.3
   ATP [cytosol] + H2O [cytosol] + Maltotriose [periplasm] → ADP [cytosol] + H+ [cytosol] + Maltotriose [cytosol] + Phosphate [cytosol]
   Genes: malE [ECIAI39_4455] and malF [ECIAI39_4454] and malG [ECIAI39_4453] and malK [ECIAI39_4456]

183. Maltotetraose transport via ABC system (periplasm) (MALTTTRabcpp), EC 3.6.3
   ATP [cytosol] + H2O [cytosol] + Maltotetraose [periplasm] → ADP [cytosol] + H+ [cytosol] + Maltotetraose [cytosol] + Phosphate [cytosol]
   Genes: malE [ECIAI39_4455] and malF [ECIAI39_4454] and malG [ECIAI39_4453] and malK [ECIAI39_4456]

184. Maltose transport via ABC system (periplasm) (MALTabcpp), EC 3.6.3.19
   ATP [cytosol] + H2O [cytosol] + Maltose [periplasm] → ADP [cytosol] + H+ [cytosol] + Maltose [cytosol] + Phosphate [cytosol]
   Genes: malE [ECIAI39_4455] and malF [ECIAI39_4454] and malG [ECIAI39_4453] and malK [ECIAI39_4456]

185. Maltose transport via PEP:Pyr PTS (periplasm) (MALTptspp)
   Maltose [periplasm] + Phosphoenolpyruvate [cytosol] → Maltose 6'-phosphate [cytosol] + Pyruvate [cytosol]
   Genes: crr [ECIAI39_2563] and malX [ECIAI39_1436] and ptsH [ECIAI39_2561] and ptsI [ECIAI39_2562]

186. Mannose-6-phosphate transport via phosphate antiport (periplasm) (MAN6Pt6_2pp)
   D-Mannose 6-phosphate [periplasm] + 2 Phosphate [cytosol] → D-Mannose 6-phosphate [cytosol] + 2 Phosphate [periplasm]
   Genes: uhpT [ECIAI39_4266]

187. D-mannose transport via PEP:Pyr PTS (periplasm) (MANptspp)
   D-Mannose [periplasm] + Phosphoenolpyruvate [cytosol] → D-Mannose 6-phosphate [cytosol] + Pyruvate [cytosol]
   Genes: manX [ECIAI39_1235] and manY [ECIAI39_1234] and manZ [ECIAI39_1233] and ptsH [ECIAI39_2561] and ptsI [ECIAI39_2562]

188. L-Lyxose transport via proton symport (periplasm) (LYXt2pp)
   H+ [periplasm] + L-Lyxose [periplasm] → H+ [cytosol] + L-Lyxose [cytosol]
   Genes: rhaT [ECIAI39_3088]

189. Ethanolamine transport in via proton symport (ETHAt2pp)
   Ethanolamine [periplasm] + H+ [periplasm] → Ethanolamine [cytosol] + H+ [cytosol]

190. Methanol reversible transport via diffusion (periplasm) (MEOHtrpp)
   Methanol [periplasm] ⇌ Methanol [cytosol]
   Genes: none (spontaneous)

191. Mannitol transport via PEP:Pyr PTS (periplasm) (MNLptspp)
   D-Mannitol [periplasm] + Phosphoenolpyruvate [cytosol] → D-Mannitol 1-phosphate [cytosol] + Pyruvate [cytosol]
   Genes: mtlA [ECIAI39_4114] and ptsH [ECIAI39_2561] and ptsI [ECIAI39_2562]

192. Manganese (Mn+2) transport in via proton symport (periplasm) (MNt2pp)
   H+ [periplasm] + Manganese [periplasm] → H+ [cytosol] + Manganese [cytosol]
   Genes: mntH [ECIAI39_2538]

193. D-methionine transport via ABC system (periplasm) (METDabcpp)
   ATP [cytosol] + H2O [cytosol] + D-Methionine [periplasm] → ADP [cytosol] + H+ [cytosol] + D-Methionine [cytosol] + Phosphate [cytosol]
   Genes: metI [ECIAI39_0445] and metN [ECIAI39_0444] and metQ [ECIAI39_0446]

194. L-methionine S-oxide transport via ABC system (periplasm) (METSOX1abcpp)
   ATP [cytosol] + H2O [cytosol] + L-Methionine Sulfoxide [periplasm] → ADP [cytosol] + H+ [cytosol] + L-Methionine Sulfoxide [cytosol] + Phosphate [cytosol]

195. L-methionine R-oxide transport via ABC system (periplasm) (METSOX2abcpp)
   ATP [cytosol] + H2O [cytosol] + L-methionine-R-sulfoxide [periplasm] → ADP [cytosol] + H+ [cytosol] + L-methionine-R-sulfoxide [cytosol] + Phosphate [cytosol]

196. L-methionine transport via ABC system (periplasm) (METabcpp)
   ATP [cytosol] + H2O [cytosol] + L-Methionine [periplasm] → ADP [cytosol] + H+ [cytosol] + L-Methionine [cytosol] + Phosphate [cytosol]
   Genes: metI [ECIAI39_0445] and metN [ECIAI39_0444] and metQ [ECIAI39_0446]

197. Methanesulfonate transport via ABC system (periplasm) (MSO3abcpp)
   ATP [cytosol] + H2O [cytosol] + Methanesulfonate [periplasm] → ADP [cytosol] + H+ [cytosol] + Methanesulfonate [cytosol] + Phosphate [cytosol]
   Genes: ssuA [ECIAI39_2211] and ssuB [ECIAI39_2214] and ssuC [ECIAI39_2213]

198. Nicotinic acid uptake (periplasm) (NACtpp)
   Nicotinate [periplasm] → Nicotinate [cytosol]

199. Orotate transport via proton symport (2 H) (periplasm) (OROTt2_2pp)
   2 H+ [periplasm] + Orotate [periplasm] → 2 H+ [cytosol] + Orotate [cytosol]
   Genes: dctA [ECIAI39_4031]

200. Phosphatidate transport via ABC system (n-C12:0, periplasm) (PA120abcpp)
   ATP [cytosol] + H2O [cytosol] + 1,2-didodecanoyl-sn-glycerol 3-phosphate [cytosol] → ADP [cytosol] + H+ [cytosol] + 1,2-didodecanoyl-sn-glycerol 3-phosphate [periplasm] + Phosphate [cytosol]
   Genes: msbA [ECIAI39_2233]

201. Phosphatidate transport via ABC system (n-C14:0, periplasm) (PA140abcpp)
   ATP [cytosol] + H2O [cytosol] + 1,2-ditetradecanoyl-sn-glycerol 3-phosphate [cytosol] → ADP [cytosol] + H+ [cytosol] + 1,2-ditetradecanoyl-sn-glycerol 3-phosphate [periplasm] + Phosphate [cytosol]
   Genes: msbA [ECIAI39_2233]

202. Phosphatidate transport via ABC system (n-C14:1, periplasm) (PA141abcpp)
   ATP [cytosol] + H2O [cytosol] + 1,2-ditetradec-7-enoyl-sn-glycerol 3-phosphate [cytosol] → ADP [cytosol] + H+ [cytosol] + 1,2-ditetradec-7-enoyl-sn-glycerol 3-phosphate [periplasm] + Phosphate [cytosol]
   Genes: msbA [ECIAI39_2233]

203. Phosphatidate transport via ABC system (n-C18:1, periplasm) (PA181abcpp)
   ATP [cytosol] + H2O [cytosol] + 1,2-dioctadec-11-enoyl-sn-glycerol 3-phosphate [cytosol] → ADP [cytosol] + H+ [cytosol] + 1,2-dioctadec-11-enoyl-sn-glycerol 3-phosphate [periplasm] + Phosphate [cytosol]
   Genes: msbA [ECIAI39_2233]

204. Phenylacetaldehyde reversible transport via proton symport (periplasm) (PACALDt2rpp)
   H+ [periplasm] + Phenylacetaldehyde [periplasm] ⇌ H+ [cytosol] + Phenylacetaldehyde [cytosol]

205. Phosphatidate transport via ABC system (n-C16:0, periplasm) (PA160abcpp)
   ATP [cytosol] + H2O [cytosol] + 1,2-dihexadecanoyl-sn-glycerol 3-phosphate [cytosol] → ADP [cytosol] + H+ [cytosol] + 1,2-dihexadecanoyl-sn-glycerol 3-phosphate [periplasm] + Phosphate [cytosol]
   Genes: msbA [ECIAI39_2233]

206. Phosphatidate transport via ABC system (n-C16:1, periplasm) (PA161abcpp)
   ATP [cytosol] + H2O [cytosol] + 1,2-dihexadec-9-enoyl-sn-glycerol 3-phosphate [cytosol] → ADP [cytosol] + H+ [cytosol] + 1,2-dihexadec-9-enoyl-sn-glycerol 3-phosphate [periplasm] + Phosphate [cytosol]
   Genes: msbA [ECIAI39_2233]

207. Phosphatidate transport via ABC system (n-C18:0, periplasm) (PA180abcpp)
   ATP [cytosol] + H2O [cytosol] + 1,2-dioctadecanoyl-sn-glycerol 3-phosphate [cytosol] → ADP [cytosol] + H+ [cytosol] + 1,2-dioctadecanoyl-sn-glycerol 3-phosphate [periplasm] + Phosphate [cytosol]
   Genes: msbA [ECIAI39_2233]

208. Phosphatidylglycerophosphate transport via ABC system (n-C12:0, periplasm) (PGP120abcpp)
   ATP [cytosol] + H2O [cytosol] + Phosphatidylglycerophosphate (didodecanoyl, n-C12:0) [cytosol] → ADP [cytosol] + H+ [cytosol] + Phosphatidylglycerophosphate (didodecanoyl, n-C12:0) [periplasm] + Phosphate [cytosol]
   Genes: msbA [ECIAI39_2233]

209. Phosphatidylglycerophosphate transport via ABC system (n-C14:0, periplasm) (PGP140abcpp)
   ATP [cytosol] + H2O [cytosol] + Phosphatidylglycerophosphate (ditetradecanoyl, n-C14:0) [cytosol] → ADP [cytosol] + H+ [cytosol] + Phosphatidylglycerophosphate (ditetradecanoyl, n-C14:0) [periplasm] + Phosphate [cytosol]
   Genes: msbA [ECIAI39_2233]

210. Phosphatidylglycerophosphate transport via ABC system (n-C14:1, periplasm) (PGP141abcpp)
   ATP [cytosol] + H2O [cytosol] + Phosphatidylglycerophosphate (ditetradec-7-enoyl, n-C14:1) [cytosol] → ADP [cytosol] + H+ [cytosol] + Phosphatidylglycerophosphate (ditetradec-7-enoyl, n-C14:1) [periplasm] + Phosphate [cytosol]
   Genes: msbA [ECIAI39_2233]

211. Phosphatidylglycerophosphate transport via ABC system (n-C16:0, periplasm) (PGP160abcpp)
   ATP [cytosol] + H2O [cytosol] + Phosphatidylglycerophosphate (dihexadecanoyl, n-C16:0) [cytosol] → ADP [cytosol] + H+ [cytosol] + Phosphatidylglycerophosphate (dihexadecanoyl, n-C16:0) [periplasm] + Phosphate [cytosol]
   Genes: msbA [ECIAI39_2233]

212. Phosphatidylglycerophosphate transport via ABC system (n-C16:1, periplasm) (PGP161abcpp)
   ATP [cytosol] + H2O [cytosol] + Phosphatidylglycerophosphate (dihexadec-9-enoyl, n-C16:1) [cytosol] → ADP [cytosol] + H+ [cytosol] + Phosphatidylglycerophosphate (dihexadec-9-enoyl, n-C16:1) [periplasm] + Phosphate [cytosol]
   Genes: msbA [ECIAI39_2233]

213. Phosphatidylglycerophosphate transport via ABC system (n-C18:0, periplasm) (PGP180abcpp)
   ATP [cytosol] + H2O [cytosol] + Phosphatidylglycerophosphate (dioctadecanoyl, n-C18:0) [cytosol] → ADP [cytosol] + H+ [cytosol] + Phosphatidylglycerophosphate (dioctadecanoyl, n-C18:0) [periplasm] + Phosphate [cytosol]
   Genes: msbA [ECIAI39_2233]

214. Phosphatidylglycerophosphate transport via ABC system (n-C18:1, periplasm) (PGP181abcpp)
   ATP [cytosol] + H2O [cytosol] + Phosphatidylglycerophosphate (dioctadec-11-enoyl, n-C18:1) [cytosol] → ADP [cytosol] + H+ [cytosol] + Phosphatidylglycerophosphate (dioctadec-11-enoyl, n-C18:1) [periplasm] + Phosphate [cytosol]
   Genes: msbA [ECIAI39_2233]

215. Phosphatidylethanolamine transport via ABC system (n-C12:0, periplasm) (PE120abcpp)
   ATP [cytosol] + H2O [cytosol] + Phosphatidylethanolamine (didodecanoyl, n-C12:0) [cytosol] → ADP [cytosol] + H+ [cytosol] + Phosphatidylethanolamine (didodecanoyl, n-C12:0) [periplasm] + Phosphate [cytosol]
   Genes: msbA [ECIAI39_2233]

216. Phosphatidylethanolamine transport via ABC system (n-C14:0, periplasm) (PE140abcpp)
   ATP [cytosol] + H2O [cytosol] + Phosphatidylethanolamine (ditetradecanoyl, n-C14:0) [cytosol] → ADP [cytosol] + H+ [cytosol] + Phosphatidylethanolamine (ditetradecanoyl, n-C14:0) [periplasm] + Phosphate [cytosol]
   Genes: msbA [ECIAI39_2233]

217. Phosphatidylethanolamine transport via ABC system (n-C14:1, periplasm) (PE141abcpp)
   ATP [cytosol] + H2O [cytosol] + Phosphatidylethanolamine (ditetradec-7-enoyl, n-C14:1) [cytosol] → ADP [cytosol] + H+ [cytosol] + Phosphatidylethanolamine (ditetradec-7-enoyl, n-C14:1) [periplasm] + Phosphate [cytosol]
   Genes: msbA [ECIAI39_2233]